Nitric Oxide Metabolic Pathway in Drought-Stressed Nodules of Faba Bean (Vicia faba L.)
Nitric Oxide Metabolic Pathway in Drought-Stressed Nodules of Faba Bean (Vicia faba L.). Chaima Chammakhi, et al. Int J Mol Sci. 2022 Nov;23(21):13057. PMC9654674, F1

Schematic representation of phytoglobin (Pgb)-NO respiration in hypoxic roots and nodules. Inside mitochondria, pyruvate is oxidized through the tricarboxylic acid (TCA) cycle to generate NADH. Mitochondrial internal dehydrogenase and external dehydrogenases, respectively, oxidize matricial and cytosolic NADH and NADPH. Electrons are transferred to either alternative oxidase or cytochrome oxidase. Nitrite (NO2−) is reduced into NO at both alternative oxidase and cytochrome oxidase sites. NO diffuses into the cytosol, where it is oxidized into nitrate (NO3−) by phytoglobins (Pgb1.1). Nitrate reductase (NR) reduces NO3− into NO2−, which is transported into the mitochondria. ATP is synthesized due to the trans-membrane electrochemical gradient generated by proton (H+) pumping at the different sites of the electron transfer chain. Tungstate (WO4=) inhibits Pgb–NO respiration via NR inhibition. Pyr, pyruvate.
